Pathway figure: Upstream regulation of JNK signalling
Paper: Two-Faced: Roles of JNK Signalling During Tumourigenesis in the Drosophila Model. John E. La Marca, et al. Front Cell Dev Biol. 2020;8:42. PMC7012784, F5
Possible Homo sapiens genes, matched automatically to the figure's text: TNF, TRAF4, TAB2, MSN, TRAF6, RAC1, MMP1, WG, ATF3, PDP1

Caption: Upstream regulation of JNK signalling. JNK signalling can be activated by a variety of different upstream mechanisms. JNK signalling mediates cell morphology changes, such as those during embryonic dorsal closure, where it is thought to act via Src42A and Src64B (and/or Btk29A) to activate the kinase Shark and its adapter, Dok. This signalling may in turn activate Rac1 and promote JNK signalling via Slpr. In cells with chromosomal instability, accumulated ROS promote Ask1 signalling, stimulating the JNK signalling pathway to promote apoptosis. Arguably, the best understood pathway is the TNF-JNK signalling pathway, which is generally considered to be activated as a response to cellular stresses. Egr, the Drosophila TNF, binds to Grnd or Wgn (TNFRs), which activate Msn (JNKKKK) and Tak1 (JNKKK), via the adapter proteins Traf4, Tab2, and Traf6. JNK signalling is activated in polarity-impaired cells, which is thought to occur via the stimulation of Wnd by the actin cytoskeleton regulator Rho1, although TNF signalling contributes to amplify JNK activity. Lastly, in Drosophila wing imaginal discs, differential JNK signalling regulation by the SWH signalling pathway has been observed. While non-active SWH signalling allows Yki to promote JNK activation via Rho1, activated SWH signalling suppresses Yki activity, preventing bantam transcription, a miRNA that suppresses Rox8, which acts as a positive regulator of JNK signalling, possibly by downregulating dlg1. Msn is thought to be capable of activating Tak1, Wnd, and Slpr, but has not yet been shown to activate Ask1. Tak1, Wnd, and Ask1 are then thought to be capable of activating both the JNKKs, Hep and Mkk4, while Slpr has only yet been shown to act via Hep. Both Hep and Mkk4 can activate the sole Drosophila JNK, Bsk, which positively regulates a number of TFs, including the well known Jra and Kay. These TFs promote transcription of a number of important genes, including the apoptosis promoters hid and rpr, the Jak-STAT ligands upd1, upd2, and upd3, the invasion promoter Mmp1, and the negative JNK regulator puc. Dotted lines represent uncertain interactions. Wavy lines represent known physical interactions between core pathway members and (their adapters. Gene and protein name abbreviations used in the diagram are as follows: Src oncogene at 64B (Src64B), Src oncogene at 42A (Src42A), Btk family kinase at 29A (Btk29A), Downstream of kinase (Dok), SH2 ankyrin repeat kinase (Shark), Eiger (Egr), Grindelwald (Grnd), Wengen (Wgn), Misshapen (Msn), TNF-receptor-associated factor 4 (Traf4), TAK1-associated binding protein 2 (Tab2), TNF-receptor-associated factor 6 (Traf6), Slipper (Slpr), Wallenda (Wnd), TGF-β activated kinase 1 (Tak1), Apoptotic signal-regulating kinase 1 (Ask1), Hemipterous (Hep), MAP kinase kinase 4 (Mkk4), Basket (Bsk), Jun-related antigen (Jra), Kayak (Kay), Ets at 21C (Ets21C), Activating transcription factor 3 (Atf3), PAR-domain protein 1 (Pdp1), Inverted repeat binding protein 18 kDa (Irbp18), Ftz transcription factor 1 (Ftz-f1), puckered (puc), Matrix metalloproteinase 1 (Mmp1), wingless (wg), decapentaplegic (dpp), cheerio (cher), reaper (rpr), head involution defective (hid), unpaired 1 (upd1), unpaired 2 (upd2), unpaired 3 (upd3), Yorkie (Yki), discs large 1 (dlg1).)
